Image of the inositol phosphate metabolism pathway enriched among the imported DEGs identified from the control vs
Metformin-Enhanced Secretome from Periodontal Ligament Stem Cells Promotes Functional Recovery in an Inflamed Periodontal Model: In Vitro Study. Han Na Suh, et al. J Funct Biomater. 2025 May;16(5). PMC12112599, F6

Image of the inositol phosphate metabolism pathway enriched among the imported DEGs identified from the control vs. metformin-preconditioned periodontal ligament stem cell (PDLSC) medium (Met-CM) comparison. The red stars indicate key genes
